Lanosterol biosynthesis: steps and enzymes across species

Class: Terpene metabolism. Curated in 26 organisms.

Sub-pathway: lanosterol from farnesyl diphosphate
Members:
- Alternative squalene epoxidase (EC 1.14.19.-), 1 protein: squalene + 2 Fe(II)-[cytochrome b5] + O2 + 2 H(+) = (S)-2,3-epoxysqualene + 2 Fe(III)-[cytochrome b5] + H2O
Step 1 of 3:
- Squalene synthase (EC 2.5.1.21), 14 proteins: 2 (2E,6E)-farnesyl diphosphate + NADPH + H(+) = squalene + 2 diphosphate + NADP(+); 2 (2E,6E)-farnesyl diphosphate + NADH + H(+) = squalene + 2 diphosphate + NAD(+)
- Squalene synthase ERG9 (EC 2.5.1.21), 4 proteins: 2 (2E,6E)-farnesyl diphosphate + NADPH + H(+) = squalene + 2 diphosphate + NADP(+); 2 (2E,6E)-farnesyl diphosphate + NADH + H(+) = squalene + 2 diphosphate + NAD(+)
- Squalene synthase 1 (EC 2.5.1.21), 2 proteins: 2 (2E,6E)-farnesyl diphosphate + NADPH + H(+) = squalene + 2 diphosphate + NADP(+); 2 (2E,6E)-farnesyl diphosphate + NADH + H(+) = squalene + 2 diphosphate + NAD(+)
- Squalene synthase clz20 (EC 2.5.1.21), 1 protein: 2 (2E,6E)-farnesyl diphosphate + NADH + H(+) = squalene + 2 diphosphate + NAD(+); 2 (2E,6E)-farnesyl diphosphate + NADPH + H(+) = squalene + 2 diphosphate + NADP(+)
- Probable squalene synthase (EC 2.5.1.21), 1 protein: 2 (2E,6E)-farnesyl diphosphate + NADPH + H(+) = squalene + 2 diphosphate + NADP(+); 2 (2E,6E)-farnesyl diphosphate + NADH + H(+) = squalene + 2 diphosphate + NAD(+)
- Squalene synthase R6 (EC 2.5.1.21), 1 protein: 2 (2E,6E)-farnesyl diphosphate + NADPH + H(+) = squalene + 2 diphosphate + NADP(+); 2 (2E,6E)-farnesyl diphosphate + NADH + H(+) = squalene + 2 diphosphate + NAD(+)
- Squalene synthase 10 (EC 2.5.1.21), 1 protein: 2 (2E,6E)-farnesyl diphosphate + NADH + H(+) = squalene + 2 diphosphate + NAD(+); 2 (2E,6E)-farnesyl diphosphate + NADPH + H(+) = squalene + 2 diphosphate + NADP(+)
- Squalene synthase 11 (EC 2.5.1.21), 1 protein: 2 (2E,6E)-farnesyl diphosphate + NADH + H(+) = squalene + 2 diphosphate + NAD(+); 2 (2E,6E)-farnesyl diphosphate + NADPH + H(+) = squalene + 2 diphosphate + NADP(+)
- Squalene synthase 12 (EC 2.5.1.21), 1 protein: 2 (2E,6E)-farnesyl diphosphate + NADH + H(+) = squalene + 2 diphosphate + NAD(+); 2 (2E,6E)-farnesyl diphosphate + NADPH + H(+) = squalene + 2 diphosphate + NADP(+)
- Squalene synthase 13 (EC 2.5.1.21), 1 protein: 2 (2E,6E)-farnesyl diphosphate + NADH + H(+) = squalene + 2 diphosphate + NAD(+); 2 (2E,6E)-farnesyl diphosphate + NADPH + H(+) = squalene + 2 diphosphate + NADP(+)
- Squalene synthase 2 (EC 2.5.1.21), 1 protein: 2 (2E,6E)-farnesyl diphosphate + NADH + H(+) = squalene + 2 diphosphate + NAD(+); 2 (2E,6E)-farnesyl diphosphate + NADPH + H(+) = squalene + 2 diphosphate + NADP(+)
- Squalene synthase 3 (EC 2.5.1.21), 1 protein: 2 (2E,6E)-farnesyl diphosphate + NADH + H(+) = squalene + 2 diphosphate + NAD(+); 2 (2E,6E)-farnesyl diphosphate + NADPH + H(+) = squalene + 2 diphosphate + NADP(+)
- Squalene synthase 8 (EC 2.5.1.21), 1 protein: 2 (2E,6E)-farnesyl diphosphate + NADH + H(+) = squalene + 2 diphosphate + NAD(+); 2 (2E,6E)-farnesyl diphosphate + NADPH + H(+) = squalene + 2 diphosphate + NADP(+)
Step 2 of 3:
- Squalene monooxygenase (EC 1.14.14.17), 5 proteins: squalene + reduced [NADPH--hemoprotein reductase] + O2 = (S)-2,3-epoxysqualene + oxidized [NADPH--hemoprotein reductase] + H2O + H(+)
- Squalene epoxidase ERG1 (EC 1.14.14.17), 3 proteins: squalene + reduced [NADPH--hemoprotein reductase] + O2 = (S)-2,3-epoxysqualene + oxidized [NADPH--hemoprotein reductase] + H2O + H(+)
- Squalene epoxidase 1 (EC 1.14.14.17), 1 protein: squalene + reduced [NADPH--hemoprotein reductase] + O2 = (S)-2,3-epoxysqualene + oxidized [NADPH--hemoprotein reductase] + H2O + H(+)
- Squalene epoxidase 2, mitochondrial (EC 1.14.14.17), 1 protein: squalene + reduced [NADPH--hemoprotein reductase] + O2 = (S)-2,3-epoxysqualene + oxidized [NADPH--hemoprotein reductase] + H2O + H(+)
- Squalene epoxidase 3 (EC 1.14.14.17), 1 protein: squalene + reduced [NADPH--hemoprotein reductase] + O2 = (S)-2,3-epoxysqualene + oxidized [NADPH--hemoprotein reductase] + H2O + H(+)
- Squalene epoxidase 4 (EC 1.14.14.17), 1 protein: squalene + reduced [NADPH--hemoprotein reductase] + O2 = (S)-2,3-epoxysqualene + oxidized [NADPH--hemoprotein reductase] + H2O + H(+)
- Squalene epoxidase 5 (EC 1.14.14.17), 1 protein: squalene + reduced [NADPH--hemoprotein reductase] + O2 = (S)-2,3-epoxysqualene + oxidized [NADPH--hemoprotein reductase] + H2O + H(+)
- Squalene epoxidase 6 (EC 1.14.14.17), 1 protein: squalene + reduced [NADPH--hemoprotein reductase] + O2 = (S)-2,3-epoxysqualene + oxidized [NADPH--hemoprotein reductase] + H2O + H(+)
- Squalene monooxygenase 1,1 (EC 1.14.14.17), 1 protein: squalene + reduced [NADPH--hemoprotein reductase] + O2 = (S)-2,3-epoxysqualene + oxidized [NADPH--hemoprotein reductase] + H2O + H(+)
- Squalene monooxygenase 1,2 (EC 1.14.14.17), 1 protein: squalene + reduced [NADPH--hemoprotein reductase] + O2 = (S)-2,3-epoxysqualene + oxidized [NADPH--hemoprotein reductase] + H2O + H(+)
- Squalene epoxidase erg1 (EC 1.14.14.17), 1 protein: squalene + reduced [NADPH--hemoprotein reductase] + O2 = (S)-2,3-epoxysqualene + oxidized [NADPH--hemoprotein reductase] + H2O + H(+)
- Squalene monooxygenase SE1 (EC 1.14.14.17), 1 protein: squalene + reduced [NADPH--hemoprotein reductase] + O2 = (S)-2,3-epoxysqualene + oxidized [NADPH--hemoprotein reductase] + H2O + H(+)
- Squalene monooxygenase SE2 (EC 1.14.14.17), 1 protein: squalene + reduced [NADPH--hemoprotein reductase] + O2 = (S)-2,3-epoxysqualene + oxidized [NADPH--hemoprotein reductase] + H2O + H(+)
Step 3 of 3:
- Lanosterol synthase (EC 5.4.99.7), 7 proteins: (S)-2,3-epoxysqualene = lanosterol
- Lanosterol synthase ERG7 (EC 5.4.99.7), 2 proteins: (S)-2,3-epoxysqualene = lanosterol
- Lanosterol synthase erg7 (EC 5.4.99.7), 1 protein: (S)-2,3-epoxysqualene = lanosterol
